Candidate Homo sapiens genes, from OCR of the figure and alias matching: SMAD1, RICTOR, RHEB, SMAD5

Caption: miR-155 inhibition results in the increased expression of miR-155 target proteins SMAD-1 and SMAD5 (components of BMP signaling pathway), Rictor (mTOR pathway), eNOS (NO pathway), Rheb (activates Akt/ZO-1 pathway), which support microvascular function and strengthen the BBB integrity. Upregulation of other miR-155 targets, such as SOCS-1 and SHIP-1 (which suppress JAK/STAT-mediated cytokine signaling), and C/EBP (which activates anti-inflammatory IL-10), regulate post-stroke neuroinflammation and thus, support vascular integrity and neuronal survival. As a result, miR-155 inhibitor-induced support of BBB integrity leads to the reduction of brain edema, restoration blood flow in the peri-infarct area of stroke, and prevents delayed neuronal death in the peri-infarct area. This results in the reduced brain infarct, neuroprotection and improved functional recovery. Red font/arrow indicate upregulation/activation; blue - downregulation/inhibition.
Paper: MicroRNAs and Regeneration in the Animal Models of CNS Disorders. Tamara Roitbak. Neurochem Res. ;45(1):188-203. PMC6745301, F2
Pathway figure: MicroRNAs and Regeneration in the Animal Models of CNS Disorders
